Vibegron (JAN/USAN/INN)
KEGG drug D10433
Also called: Beova (TN); Gemtesa (TN)

Properties
  Formula: C26H28N4O3
  Exact mass: 444.2161
  Mol weight: 444.52

Efficacy
  Antidysuria, beta3-Adrenergic receptor agonist

Targets
  ADRB3

Pathways of the targets
  Neuroactive ligand-receptor interaction (hsa04080)

Metabolism
  Enzyme: CYP3A4
  Transporter: ABCB1

Class
  Metabolizing enzyme substrate
  DG01633  CYP3A/CYP3A4 substrate
  DG02913  CYP3A4 substrate
  Transporter substrate
  DG01665  ABCB1 substrate

Classification
  Anatomical Therapeutic Chemical (ATC) classification > G GENITO URINARY SYSTEM AND SEX HORMONES > G04 UROLOGICALS > G04B UROLOGICALS > G04BD Drugs for urinary frequency and incontinence > G04BD15 Vibegron
  USP drug classification > Genitourinary Agents > Antispasmodics, Urinary > Beta-3 Adrenergic Agonists > Vibegron
  Therapeutic category of drugs in Japan > 2  Agents affecting individual organs > 25  Urogenital and anal organ agents > 259  Miscellaneous > 2590  Miscellaneous
  Drug groups > Metabolizing enzyme substrate > DG01633  CYP3A/CYP3A4 substrate > DG02913  CYP3A4 substrate
  Drug groups > Transporter substrate > DG01665  ABCB1 substrate
  Target-based classification of drugs > G Protein-coupled receptors > Rhodopsin family > Adrenaline > ADRB3
  New drug approvals in the USA [br08319.html] > New molecular entities and new therapeutic biological products
  New drug approvals in Europe [br08329.html] > European public assessment reports (EPAR) authorised medicine
  New drug approvals in Japan [br08318.html] > Drugs with new active ingredients
  New drug approvals in the USA, Europe and Japan [br08328.html] > Approval dates by FDA, EMA and PMDA
  Drug metabolizing enzymes and transporters [br08309.html] > Drug metabolizing enzymes
  Drug metabolizing enzymes and transporters [br08309.html] > Drug transporters

Comment
  Treatment of overactive bladder
  Therapeutic category: 2590
  ATC code: G04BD15
  Product: D10433<JP/US>

Cross-references
  CAS: 1190389-15-1
  PubChem: 172232526
